Organism: Homo sapiens
Source: DisGeNet, disease

Members (9):
GNAS, KLHL3, NR3C2, SCNN1A, SCNN1B, SCNN1G, STX16, WNK1, WNK4

Category: Pseudohypoaldosteronism